Complex: STAT1-STAT3 complex
Species: Homo sapiens
Database: CORUM
Description: STAT1-STAT3 heterodimers were detected at low levels in the SCCHN cells under basal conditions, and both IL-6 and IFN-gamma treatments increased complex formation.
Functions: cell surface receptor signaling pathway via JAK-STAT
Cell line: SCCHN cells
Purification: coimmunoprecipitation
Reference: PMID 21207025

Subunits (2):
- STAT1 (signal transducer and activator of transcription 1): Signal transducer and activator of transcription 1-alpha/beta
- STAT3 (signal transducer and activator of transcription 3): Signal transducer and activator of transcription 3
